Curated chemical-gene interactions, Comparative Toxicogenomics Database
Organism: Homo sapiens

Effects on cell and tissue processes:
- the compound results in increased apoptotic process, in Neutrophils (PMID 10770286)
- the compound promotes the reaction [Terbutaline results in increased cardiac muscle contraction], in Heart (PMID 6510459)
- the compound results in decreased leukocyte chemotaxis, in Neutrophils (PMID 10947063)
- the compound results in decreased leukocyte chemotaxis, in Eosinophils (PMID 10947063)
- [the compound co-treated with Terbutaline] results in increased regulation of blood pressure, in Cardiovascular System (PMID 6510459)
- the compound results in decreased regulation of blood pressure, in Cardiovascular System (PMID 3956056)
- the compound results in increased regulation of blood pressure, in Cardiovascular System (PMID 6510459)
- the compound results in increased regulation of heart rate, in Heart (PMID 3956056, 6510459)
- the compound results in increased vasodilation, in Arteries (PMID 6510459)

Compound: enprofylline (MeSH C034347)
